Organism: Pseudomonas aeruginosa PAO1
Source: PAMDB

Proteins:
Lipopolysaccharide heptosyltransferase 1 (rfaC, PA5011)

Metabolites:
lipid+A-core; galactosyl-(glucosyl)3-(heptosyl)3-Kdo2-lipid+A-bisphosphate; galactosyl-(glucosyl)2-(heptosyl)3-Kdo2-lipid+A-bisphosphate; UDP-alpha-D-galactose; galactosyl-glucosyl-(heptosyl)3-Kdo2-lipid+A-bisphosphate; glucosyl-(heptosyl)3-Kdo2-lipid+A-bisphosphate; glucosyl-(heptosyl)3-Kdo2-lipid+A-phosphate; ATP; glucosyl-(heptosyl)2-Kdo2-lipid+A-phosphate; UDP-alpha-D-glucose; glucosyl-(heptosyl)2-Kdo2-lipid+A; UDP; (heptosyl)2-Kdo2-lipid+A; ADP-L-glycero-beta-D-manno-heptose; (KDO)2-lipid+A; heptosyl-Kdo2-lipid+A; ADP; H+

Pathway: Lipid A-core biosynthesis (LIPA-CORESYN-PWY)